A pathway in Bos taurus.

Interactions (the order is not curated; it follows the arrows of the diagram):
1. Cell Membrane -> Arachidonic acid
2. Arachidonic acid -> 5-HPETE (promoted by (ALOX5AP, ALOX5))
3. Arachidonic acid -> 15-HPETE (catalysed by ALOX15B)
4. Arachidonic acid -> 12-HPETE (catalysed by (ALOX15, ALOX12))
5. Arachidonic acid -> Prostaglandin H2 (catalysed by (PTGS1, PGHS-2 (PTGS2)))
6. 5-HPETE -> Leukotriene A4 (catalysed by (ALOX5, ALOX5AP))
7. 5-HPETE -> 5-HETE (catalysed by Peroxidase)
8. Leukotriene A4 -> Leukotriene C4 (catalysed by LTC4S)
9. Leukotriene A4 -> Leukotriene B4 (catalysed by LTA4H)
10. Leukotriene C4 -> Leukotriene D4 (catalysed by GGT1)
11. Leukotriene D4 -> Leukotriene E4 (catalysed by DPEP1)
12. 15-HPETE -> 15-HETE (catalysed by GSH peroxidase)
13. 12-HPETE -> 12-HETE (catalysed by GSH peroxidase)
14. Prostaglandin H2 -> Thromboxane A2 (catalysed by TBXAS1)
15. Prostaglandin H2 -> Prostaglandin I2 (catalysed by PTGIS)
16. Prostaglandin H2 -> Prostaglandin D2 (catalysed by PTGDS)
17. Prostaglandin H2 -> Prostaglandin E2 (catalysed by (PTGES2, PTGES))
18. Thromboxane A2 -> Thromboxane B2
19. Thromboxane A2 -> Thromboxane A3
20. Prostaglandin I2 -> 15-oxo-prostaglandin I2 (catalysed by dehydrogenase)
21. Prostaglandin D2 -> Prostaglandin F2a (catalysed by PGD2 11-ketoreduc)
22. Prostaglandin E2 -> Prostaglandin F2a (catalysed by PGE2 9-ketoreduc)
23. PNPLA3 -> Arachidonic acid

Also drawn, without a connecting line: (PLA2G2A (LOC507201), PLA2G6, PNPLA8)

Genes and proteins (20): ALOX5AP, PTGDS, PTGES2, DPEP1, PTGIS, LOC507201, ALOX5, PNPLA3, TBXAS1, PTGS1, GGT1, PLA2G6, ALOX15, ALOX15B, PTGES, LTA4H, PTGS2, LTC4S, PNPLA8, ALOX12

Metabolites: 5-HETE, 5-HPETE, Prostaglandin H2, Leukotriene D4, Thromboxane B2, Prostaglandin I2, Prostaglandin D2, Leukotriene A4, Prostaglandin F2a, Leukotriene C4, Leukotriene E4, 12-HETE, 15-HETE, Thromboxane A2, Arachidonic acid, Leukotriene B4, 12-HPETE, 15-HPETE, Prostaglandin E2, 15-oxo-prostaglandin I2, Thromboxane A3

This is the pathway: Eicosanoid synthesis
Organism: Bos taurus. WikiPathways WP972.
This pathway was inferred from Homo sapiens pathway WP167 with a 79.0% conversion rate.
Classified as: epithelial cell; eicosanoid biosynthetic pathway; inflammatory response pathway

In biochemistry, eicosanoids are signaling molecules made by oxidation of twenty-carbon essential fatty acids, (EFAs). They exert complex control over many bodily systems, mainly in inflammation or immunity, and as messengers in the central nervous system.

Source: Wikipedia

References:
- Funk CD (2001) Prostaglandins and leukotrienes: advances in eicosanoid biology. Science. PMID 11729303